Text mining of the figure suggests these Homo sapiens genes: IL1B, ATF2, ELK1, TAB2, SOX2

Caption: SOX2-mediated sensing of cytoplasmic DNA and the associated signaling pathway in neutrophils. After recognition of a specific DNA sequence in L. monocytogenes by the HMG domain in SOX2, SOX2 dimerizes and associates with TAB2 and TAK1, leading to dimerization and activation of TAK1. The TAK1 dimer then activates MKK4/7 and IKKα/β, which phosphorylate JNK and IκBα, respectively. JNK activates multiple transcription factors, such as AP-1, whereas IκBα phosphorylation releases the p50 and p65 transcription factors for import into the nucleus and releases NF-κB from its inhibited state. Finally, the activated AP-1 and NF-κB together upregulate the expression of proinflammatory cytokines. Abbreviations: NF-κB, nuclear factor kappa-B; IκBα, inhibitor of NF-κB α; IKK, inhibitor of NF-κB kinase; JNK, c-Jun N-terminal kinase; AP-1, Activator protein 1; MKK, mitogen-activated protein kinase; TAB2, TGF-beta activated kinase 1/MAP3K7 binding protein 2; TAK1, TGF-beta activated kinase 1.
Paper: Neutrophil sensing of cytoplasmic, pathogenic DNA in a cGAS–STING-independent manner. Zhou Yu, et al. Cell Mol Immunol. 2016 Jul;13(4):411-414. PMC4947819, F2
Pathway figure: SOX2-mediated sensing of cytoplasmic DNA and the associated signaling pathway in neutrophils
